Relations of Homo sapiens SLC34A1 in Comparative Toxicogenomics Database, through Pathway Commons

SLC34A1 is affected by 15-acetyldeoxynivalenol [PMID 23792671]; Resveratrol [PMID 23557933]; aristolochic acid A [PMID 33212167]; benzo[a]pyrene [PMID 27901495, 32234424]; bisphenol A [PMID 33376534]; paracetamol [PMID 26690555]; testosterone [PMID 33359661].